Summary of FdUrd/123/125I‐ITdU therapeutic strategy
Dual addressing of thymidine synthesis pathways for effective targeting of proliferating melanoma. Tara Miran, et al. Cancer Med. 2017 Jul;6(7):1639-1651. PMC5504322, F5

Summary of FdUrd/123/125I‐ITdU therapeutic strategy. FdUrd increases mitotic activity in melanoma cells and inhibits pyrimidine de novo synthesis pathway, leading to efficient uptake of salvage thymidine synthesis pathway targeting Auger electron‐emitting thymidine analog 123/125I‐ITdU. The DNA‐incorporated 123/125I‐ITdU induces severe DNA damages (double‐strand breaks) and consequently cell apoptosis.
